Exosome complex
Organism: Homo sapiens
Source: HGNC, mainclass

Members (12):
DIS3, DIS3L, EXOSC1, EXOSC10, EXOSC2, EXOSC3, EXOSC4, EXOSC5, EXOSC6, EXOSC7, EXOSC8, EXOSC9